Reaction: ADP + ADP alpha-D-glucoside <-> ADP + ADP alpha-D-glucoside (SABIO-RK)

Zea mays: enzyme, BT1 (P29518). Source: Molecular and biochemical analysis of the plastidic ADP-glucose transporter (ZmBT1) from Zea mays (PMID 17562699).
  ADP + ADP alpha-D-glucoside => ADP + ADP alpha-D-glucoside; tissue endosperm; rate law Michaelis-Menten; recombinant; 30 °C; Vmax 5.319e-08 ± 7.972e-09 mol s^-1 g^-1, concentration(ADP alpha-D-glucoside) 0 to 0.0018 M, Km(ADP alpha-D-glucoside) 0.0008478 ± 3.96e-05 M
  ADP + ADP alpha-D-glucoside => ADP + ADP alpha-D-glucoside; tissue endosperm; rate law Michaelis-Menten; recombinant; 30 °C; Vmax 1.694e-09 ± 1.944e-10 mol s^-1 g^-1, Km(ADP) 0.0004652 ± 3.62e-05 M, concentration(ADP) 0 to 0.001 M